Coenzyme F0 biosynthesis: steps and enzymes across species

Class: Cofactor biosynthesis. Curated in 43 organisms.

Members:
- 7,8-didemethyl-8-hydroxy-5-deazariboflavin synthase (EC 4.3.1.32), 30 proteins: 5-amino-5-(4-hydroxybenzyl)-6-(D-ribitylimino)-5,6-dihydrouracil + S-adenosyl-L-methionine = 7,8-didemethyl-8-hydroxy-5-deazariboflavin + 5'-deoxyadenosine + L-methionine + NH4(+) + H(+)
- 5-amino-6-(D-ribitylamino)uracil--L-tyrosine 4-hydroxyphenyl transferase (EC 2.5.1.147), 27 proteins: 5-amino-6-(D-ribitylamino)uracil + L-tyrosine + S-adenosyl-L-methionine = 5-amino-5-(4-hydroxybenzyl)-6-(D-ribitylimino)-5,6-dihydrouracil + 2-iminoacetate + 5'-deoxyadenosine + L-methionine + H(+)
- FO synthase (EC 4.3.1.32, 2.5.1.147), 8 proteins: 5-amino-6-(D-ribitylamino)uracil + L-tyrosine + S-adenosyl-L-methionine = 5-amino-5-(4-hydroxybenzyl)-6-(D-ribitylimino)-5,6-dihydrouracil + 2-iminoacetate + 5'-deoxyadenosine + L-methionine + H(+); 5-amino-5-(4-hydroxybenzyl)-6-(D-ribitylimino)-5,6-dihydrouracil + S-adenosyl-L-methionine = 7,8-didemethyl-8-hydroxy-5-deazariboflavin + 5'-deoxyadenosine + L-methionine + NH4(+) + H(+)
- 5-amino-6-(D-ribitylamino)uracil--L-tyrosine 4-hydroxyphenyl transferase 1 (EC 2.5.1.147), 4 proteins: 5-amino-6-(D-ribitylamino)uracil + L-tyrosine + S-adenosyl-L-methionine = 5-amino-5-(4-hydroxybenzyl)-6-(D-ribitylimino)-5,6-dihydrouracil + 2-iminoacetate + 5'-deoxyadenosine + L-methionine + H(+)
- 5-amino-6-(D-ribitylamino)uracil--L-tyrosine 4-hydroxyphenyl transferase 2 (EC 2.5.1.147), 4 proteins: 5-amino-6-(D-ribitylamino)uracil + L-tyrosine + S-adenosyl-L-methionine = 5-amino-5-(4-hydroxybenzyl)-6-(D-ribitylimino)-5,6-dihydrouracil + 2-iminoacetate + 5'-deoxyadenosine + L-methionine + H(+)
